Pathway for cholesterol synthesis from 3-hydroxy-3-methylglutaryl coenzyme A (HMG CoA) by HMG CoA reductase and its inhibition by statins
Calcium channel regulation in vascular smooth muscle cells: Synergistic effects of statins and calcium channel blockers. Gerard F. Clunn, et al. Int J Cardiol. 2010 Feb 18;139(1):2-6. PMC2824626, F1

Schematic of pathway for cholesterol synthesis from 3-hydroxy-3-methylglutaryl coenzyme A (HMG CoA) by HMG CoA reductase and its inhibition by statins.

Text mining of the figure suggests these Homo sapiens genes: BMP2, CDC42, RHOA, RAC1
